A human signalling or metabolic network element (an asterisk marks a variant)

## Definition
MET* -> GRB2 -> SOS -> RAS -> RAF -> MEK -> ERK

## Steps
1. MET* activates GRB2.
2. GRB2 activates SOS (SOS1, SOS2).
3. SOS activates RAS (HRAS, KRAS, NRAS).
4. RAS activates RAF (ARAF, BRAF, RAF1).
5. RAF activates MEK (MAP2K1, MAP2K2).
6. MEK activates ERK (MAPK1, MAPK3).

## Variants
- 4233v3 (MET*)  MET amplification

## Genes
- MET; MET proto-oncogene, receptor tyrosine kinase (GeneID 4233)
- GRB2; growth factor receptor bound protein 2 (GeneID 2885)
- SOS1; SOS Ras/Rac guanine nucleotide exchange factor 1 (GeneID 6654)
- SOS2; SOS Ras/Rho guanine nucleotide exchange factor 2 (GeneID 6655)
- HRAS; HRas proto-oncogene, GTPase (GeneID 3265)
- KRAS; KRAS proto-oncogene, GTPase (GeneID 3845)
- NRAS; NRAS proto-oncogene, GTPase (GeneID 4893)
- ARAF; A-Raf proto-oncogene, serine/threonine kinase (GeneID 369)
- BRAF; B-Raf proto-oncogene, serine/threonine kinase (GeneID 673)
- RAF1; Raf-1 proto-oncogene, serine/threonine kinase (GeneID 5894)
- MAP2K1; mitogen-activated protein kinase kinase 1 (GeneID 5604)
- MAP2K2; mitogen-activated protein kinase kinase 2 (GeneID 5605)
- MAPK1; mitogen-activated protein kinase 1 (GeneID 5594)
- MAPK3; mitogen-activated protein kinase 3 (GeneID 5595)

Name of this network: Amplified MET to RAS-ERK signaling pathway
KEGG network element N00259, Homo sapiens
Type: Variant

## Network maps
- Gastric cancer (nt06261)
- ERK signaling (cancer) (nt06210)

## Pathways
- Gastric cancer (hsa05226)

## Diseases
- Gastric cancer (H00018)

## References
- Appleman LJ. MET signaling pathway: a rational target for cancer therapy. J Clin Oncol 29:4837-8 (2011) doi:10.1200/JCO.2011.37.7929
- Feng Y and Ma PC. Anti-MET targeted therapy has come of age: the first durable complete response with MetMAb in metastatic gastric cancer. Cancer Discov 1:550-4 (2011) doi:10.1158/2159-8290.CD-11-0289
- Kawakami H and Okamoto I. MET-targeted therapy for gastric cancer: the importance of a biomarker-based strategy. Gastric Cancer 19:687-95 (2016) doi:10.1007/s10120-015-0585-x
